Reaction: hydrogencarbonate [side 1] + S-glutathionyl-ethacrynic-acid [side 1] + L-thyroxine [side 2] = hydrogencarbonate [side 2] + S-glutathionyl-ethacrynic-acid [side 2] + L-thyroxine [side 1]
Mass and charge balanced. Transport between compartments.
Compounds:
- hydrogencarbonate (MNXM1094693; chebi:17544), CHO3, charge -1, SMILES [H]OC(=O)[O-]
- S-glutathionyl-ethacrynic-acid (MNXM162248; biggM:HC02201), C23H27Cl2N3O9S, charge 0, SMILES C=C(CC)C(=O)C1=C(Cl)C(Cl)=C(OCC(=O)SC[C@H](NC(=O)CC[C@H](N)C(=O)O)C(=O)NCC(=O)O)C=C1
- L-thyroxine (MNXM726865; chebi:58448), C15H11I4NO4, charge 0, SMILES [NH3+][C@@H](CC1=CC(I)=C(OC2=CC(I)=C(O)C(I)=C2)C(I)=C1)C(=O)[O-]

The same reaction in each source database:
- BiGG: Bicarbonate [extracellular] + L-Thyroxine [cytosol] + S-glutathionyl-ethacrynic-acid [extracellular] = Bicarbonate [cytosol] + L-Thyroxine [extracellular] + S-glutathionyl-ethacrynic-acid [cytosol]

Names: Resistance-Nodulation-Cell Division (RND)
EC numbers: 2.A.60.1.14
Source identifiers: BiGG r2208
MetaNetX MNXR106105
